ergosterol-5,8-peroxide
Homo sapiens, Comparative Toxicogenomics Database, MeSH C036071

Ergosterol-5,8-peroxide results in increased activity of protein:
- CASP3 (PMID 20100469)
